A biochemical reaction

Equation
LysW-L-glutamate 5-semialdehyde + L-Glutamate <=> LysW-L-ornithine + 2-Oxoglutarate

Compounds
L-Glutamate (C00025, C5H9NO4)
2-Oxoglutarate (C00026, C5H6O5)
LysW-L-glutamate 5-semialdehyde (C20950, C10H15N2O6R)
LysW-L-ornithine (C20951, C10H18N3O5R)

Substrate-product pairs
L-Glutamate / 2-Oxoglutarate (RC00006)
LysW-L-glutamate 5-semialdehyde / LysW-L-ornithine (RC00062)

Pathways
Arginine biosynthesis (map00220)
Metabolic pathways (map01100)
2-Oxocarboxylic acid metabolism (map01210)
Biosynthesis of amino acids (map01230)

Modules
Ornithine biosynthesis, mediated by LysW, glutamate => ornithine (M00763)

The reaction described above: LysW-L-ornithine:2-oxoglutarate 5-aminotransferase
KEGG reaction R10932

Enzymes
(EC 2.6.1.-)

Orthologs
[amino-group carrier protein]-gamma-(L-lysyl/L-ornithyl)-L-glutamate aminotransferase (lysJ, argD, K05830)

Cross-references
RHEA: 52675
